# VERY_LONG_CHAIN_FATTY_ACID_BIOSYNTHESIS

Organism: Arabidopsis thaliana
Source: PlantGSEA

very long chain fatty acid biosynthesis

Genes (22):
- KCS4 (3-ketoacyl-CoA synthase 4)
- KCS1 (3-ketoacyl-CoA synthase 1)
- AT4G16800 (ATP-dependent caseinolytic (Clp) protease/crotonase family protein)
- MFP2 (multifunctional protein 2)
- KCS8 (3-ketoacyl-CoA synthase 8)
- CER10 (3-oxo-5-alpha-steroid 4-dehydrogenase family protein)
- PAS2 (Protein-tyrosine phosphatase-like, PTPLA)
- KCS20 (3-ketoacyl-CoA synthase 20)
- KCS16 (3-ketoacyl-CoA synthase 16)
- KCS6 (3-ketoacyl-CoA synthase 6)
- KCS2 (3-ketoacyl-CoA synthase 2)
- ECH2 (enoyl-CoA hydratase 2)
- KCS13 (3-ketoacyl-CoA synthase 13)
- KCS9 (3-ketoacyl-CoA synthase 9)
- KCR1 (beta-ketoacyl reductase 1)
- KCS18 (3-ketoacyl-CoA synthase 18)
- AIM1 (Enoyl-CoA hydratase/isomerase family)
- ECHIA (enoyl-CoA hydratase/isomerase A)
- KCS11 (3-ketoacyl-CoA synthase 11)
- KCS17 (3-ketoacyl-CoA synthase 17)
- KCS14 (3-ketoacyl-CoA synthase 14)
- KCS5 (3-ketoacyl-CoA synthase 5)

Collection: other
